ASCL2: innate immunity interactions
Curated in InnateDB. Organism: Homo sapiens.

KDM4A interacts with ASCL2 (transcriptional regulation; ASCL2 dna). chromatin immunoprecipitation array, epithelial cell, osteosarcoma cell line, PMID 23168260